Reaction pattern (SMIRKS) and its reactant and product patterns
[O:8]=[#6:5]-1-[#6:6]=[#6:1]-[#6:2](=[O:14])-[c:3]2[c:11][c:12][c:13][c:10][c:4]-12
[#8]-[c:4]1[c:10][c:13][c:12][c:11][c:3]1-[#6:2](=[O:14])\[#6:1]=[#6:6]/[#6:5](-[#8-])=[O:8]

Rule Anthrone derivative > 2-[(2-Hydroxyphenyl)methyl]benzoate derivative + 2-Hydroxybenzoylacrylate derivative: [O:8]=[#6:5]-1-[#6:6]=[#6:1]-[#6:2](=[O:14])-[c:3]2[c:11][c:12][c:13][c:10][c:4]-12>>[#8]-[c:4]1[c:10][c:13][c:12][c:11][c:3]1-[#6:2](=[O:14])\[#6:1]=[#6:6]/[#6:5](-[#8-])=[O:8]